Alpha-ribazole biosynthesis in Escherichia coli (strain K12 / MC4100 / BW2952)

Class: Nucleoside biosynthesis

Sub-pathway: alpha-ribazole from 5,6-dimethylbenzimidazole
Step 1 of 2: Nicotinate-nucleotide--dimethylbenzimidazole phosphoribosyltransferase, gene cobT (BWG_1785), UniProt C4ZQQ4, EC 2.4.2.21
  5,6-dimethylbenzimidazole + nicotinate beta-D-ribonucleotide = alpha-ribazole 5'-phosphate + nicotinate + H(+) [RHEA:11196]
  Evidence for the pathway: by sequence model
